Curated chemical-gene interactions, Comparative Toxicogenomics Database
Organism: Homo sapiens

Interactions in context:
- COMT protein results in increased methylation of the compound (PMID 11160877)

Compound: 3-O-methylgallic acid (MeSH C025525)
